Organism: Homo sapiens
Source: HGNC, functional category of intercellular communication
Parent category: ion channel

Members (1):
1. CFTR

Category: chloride